NagC DNA-binding transcriptional dual regulator

Organism: Escherichia coli K-12

Reactions it takes part in:
NagC + Mlc => NagC DNA-binding transcriptional dual regulator

Subunits:
Protein mlc (mlc, UniProt P50456). Transcriptional repressor that regulates the expression of proteins that are part of the phosphotransferase system for sugar uptake. Regulates the expression of malT.
N-acetylglucosamine repressor (nagC, UniProt P0AF20). Acts as a repressor of the nagEBACD operon and acts both as an activator and a repressor for the transcription of the glmSU operon. Acts as a repressor of the nagEBACD operon and acts both as an activator and a repressor for the transcription of the glmSU operon..